Pathway figure: microRNAs Involved in Regulating Spontaneous Recovery in Embolic Stroke Model
Paper: microRNAs Involved in Regulating Spontaneous Recovery in Embolic Stroke Model. Fu Jia Liu, et al. PLoS One. 2013;8(6):e66393. PMC3688919, F8
Text mining of the figure suggests these Homo sapiens genes: HOXB8, SHH, JAG1, SMO, HES3, MTOR, PTEN, STAT3, SERPINE1, COL1A1, RECK, LRP6, LRP5, SMAD4, PDCD4, TGFB2, WNT3, CDKN1A, SMAD2, APC
Text mining of the figure suggests these Mus musculus genes: Hoxb8, Shh, Jag1, Smo, Mir206, Mtor, Pten, Stat3, Serpine1, Col1a1, Reck, Lrp6, Lrp5, Smad4, Pdcd4, Tgfb2, Wnt3, Cdkn1a, Smad2, Apc

Caption: Fibrosis-related miRNAs are shown in bold italic fonts. The miRNAs selected from this study are underlined. All targets for miRNAs were selected from published and validated data. mTOR mammalian target of rapamycin; PI3K -Phosphatidylinositol 3-kinases; STAT3 -signal transducer and activator of transcription 3; Pdcd4 -programmed cell death 4; Reck -reversion-inducing-cysteine-rich protein with kazal motifs; Dll1 -delta-like 1; Jag1 jagged 1; WISP2 -WNT1-inducible signaling pathway protein 2; Shh -sonic hedgehog; Smo Smoothened; Bdnf -brain derived neurotrophic factor; Hoxb8 -homeobox B8; NICD -Notch internal cellular domain; Hes3 -hairy and enhancer of split 3; Fzd -Frizzled; Dvl -dishevelled; Gsk3b -glycogen synthase kinase-3beta; Apc -adenomatous polyposis coli; Tgfbr2 -transforming growth factor beta receptor 2; Ctgf -connective tissue growth factor.
